Curated chemical-gene interactions, Comparative Toxicogenomics Database
Organism: Ovis aries

The compound results in decreased activity of protein:
- PTGS1 (PMID 12398900)
- PTGS2 (PMID 10101034)
- TNF (PMID 10570016)

The compound analog results in decreased activity of protein:
- PTGS1 (PMID 16690318)

Interactions in context:
- Arachidonic Acid affects the reaction [the compound results in decreased activity of PTGS1 protein] (PMID 12398900)
- DuP 697 inhibits the reaction [the compound results in decreased activity of PTGS1] (PMID 12398900)
- Ibuprofen inhibits the reaction [the compound results in decreased activity of PTGS1 protein] (PMID 12398900)
- the compound inhibits the reaction [Arachidonic Acid results in increased activity of PTGS1 protein] (PMID 11755111)
- the compound inhibits the reaction [N-(2-cyclohexyloxy-4-nitrophenyl)methanesulfonamide inhibits the reaction [the compound results in decreased activity of PTGS1]] (PMID 12398900)
- N-(2-cyclohexyloxy-4-nitrophenyl)methanesulfonamide inhibits the reaction [the compound results in decreased activity of PTGS1 protein] (PMID 12398900)
- nimesulide inhibits the reaction [the compound results in decreased activity of PTGS1] (PMID 12398900)
- the compound inhibits the reaction [Arachidonic Acid results in increased activity of PTGS2 protein] (PMID 11755111)

Effects on cell and tissue processes:
- the compound results in increased regulation of blood pressure, in Coronary Vessels (PMID 8460068)
- the compound results in increased vasoconstriction, in Brain, Blood Vessels (PMID 17973935)

Compound: Indomethacin (MeSH D007213)
